1-O-hexadecyl-2-(5Z,8Z,11Z,14Z)-eicosatetraenoyl-sn-glycero-3-phosphocholine (cpd39938) in ModelSEED biochemistry

formula C44H82NO7P, charge 0; SMILES CCCCC/C=C\C/C=C\C/C=C\C/C=C\CCCC(=O)O[C@H](COCCCCCCCCCCCCCCCC)COP(=O)([O-])OCC[N+](C)(C)C; InChIKey DUUSFCFZBREELS-WWBBCYQPSA-N

Synonyms: (2R)-3-(hexadecyloxy)-2-[(5Z,8Z,11Z,14Z)-icosa-5,8,11,14-tetraenoyloxy]propyl 2-(trimethylammonio)ethyl phosphate; (2R)-3-(hexadecyloxy)-2-{[(5Z,8Z,11Z,14Z)-icosa-5,8,11,14-tetraenoyl]oxy}propyl 2-(trimethylazaniumyl)ethyl phosphate; 1-O-hexadecyl-2-(5Z,8Z,11Z,14Z)-icosatetraenoyl-sn-glycero-3-phosphocholine; 1-O-hexadecyl-2-arachidonoyl-sn-glycero-3-phosphocholine; 1-O-hexadecyl-2-arachidonoyl-sn-phosphatidylcholine; 1-hexadecyl-2-(5Z,8Z,11Z,14Z-eicosatetraenoyl)-sn-glycero-3-phosphocholine; 1-hexadecyl-2-arachidonoyl-sn-glycero-3-phosphocholine; PC 1-O-16:0/20:4(n-6)

ChEBI 55430

Formed in:
- Arachidonyl-CoA + 1-O-hexadecyl-sn-glycero-3-phosphocholine <=> CoA + 1-O-hexadecyl-2-(5Z,8Z,11Z,14Z)-eicosatetraenoyl-sn-glycero-3-phosphocholine (rxn50726)
- CDPcholine + 1-O-hexadecyl-2-(5Z,8Z,11Z,14Z-eicosatetraenoyl)-sn-glycerol <=> CMP + H+ + 1-O-hexadecyl-2-(5Z,8Z,11Z,14Z)-eicosatetraenoyl-sn-glycero-3-phosphocholine (rxn53690)
- 1-O-hexadecyl-sn-glycero-3-phosphocholine + 1-octadecanoyl-2-(5Z,8Z,11Z,14Z)-eicosatetraenoyl-sn-glycero-3-phosphoethanolamine <=> 1-acyl-sn-glycero-3-phosphoethanolamine (n-C18:0) + 1-O-hexadecyl-2-(5Z,8Z,11Z,14Z)-eicosatetraenoyl-sn-glycero-3-phosphocholine (rxn55532)
Consumed in:
- H2O + 1-O-hexadecyl-2-(5Z,8Z,11Z,14Z)-eicosatetraenoyl-sn-glycero-3-phosphocholine => H+ + Arachidonate + 1-O-hexadecyl-sn-glycero-3-phosphocholine (rxn51309)